tbl3 (ZFIN:ZDB-GENE-041114-104)
Organism: Danio rerio
Type: Gene Ontology causal activity model

Annotated activities:
- tbl3 acts causally upstream of or within thymus development [PMID 18729230]
- tbl3 acts causally upstream of or within lymphocyte differentiation [PMID 18729230]
- tbl3 acts causally upstream of or within regulation of cell cycle process [PMID 22659140]